MNXR157272: very long-chain acyl-CoA synthetase (22:0)

Reaction: Docosanoate (C22:0) + ATP + CoA = Docosanoyl-CoA + diphosphate + AMP
Not balanced or not checked.

The same reaction in each source database:
- BiGG FACOAL_220_c (very long-chain acyl-CoA synthetase (22:0)): AMP C10H12N5O7P + Diphosphate + Docosanoyl-CoA = ATP C10H12N5O13P3 + Coenzyme A + Docosanoate (C22:0)
- BiGG FACOAL_C220_x (Long chain acyl-CoA synthetase (22:0)): AMP C10H12N5O7P + Diphosphate + Docosanoyl-CoA = ATP C10H12N5O13P3 + Coenzyme A + Docosanoate (C22:0)
